Organism: Homo sapiens

Receptors in cell-cell communication lists:
- ADORA1 (Adenosine receptor A1): listed by OmniPath ligrecextra; PMID 32514148
- ADORA2A (Adenosine receptor A2a): listed by OmniPath ligrecextra; PMID 32514148
- ADORA2B (Adenosine receptor A2b): listed by OmniPath ligrecextra; PMID 32514148
- ADORA3 (Adenosine receptor A3): listed by OmniPath ligrecextra; PMID 32514148

Ligand: NT5E+SLC29A4